Caption: The enzymes in bold are overexpressed, while disrupted pathway steps are indicated by the bold “×” symbols. MC cycle: methylcitrate cycle; TCA cycle: tricarboxylic acid cycle; PCT: propionate CoA-transferase; PACD: propionyl-CoA dehydrogenase; HPCD: 3-hydroxypropionyl-CoA dehydratase; YgfH: propionyl-CoA: succinate-CoA transferase; PrpC: methylcitrate synthase.
Paper: Production of 3-Hydroxypropionic Acid via the Propionyl-CoA Pathway Using Recombinant Escherichia coli Strains. Hui Luo, et al. PLoS One. 2016;11(5):e0156286. PMC4882031, F1
Pathway figure: Production of 3-Hydroxypropionic Acid via the Propionyl-CoA Pathway Using Recombinant Escherichia coli Strains
